One subsystem of iECD_1391, a genome-scale metabolic model of Escherichia coli BL21(DE3): 3 reactions and 5 genes.

1. D Galactosamine transport via PEPPyr  periplasm
   D Galactosamine [periplasm] + Phosphoenolpyruvate [cytosol] → D Galactosamine 6 phosphate [cytosol] + Pyruvate [cytosol]
   Genes: agaF and agaB and agaC and agaD
   MetaNetX MNXR99932

2. N Acetyl D Galactosamine 6 phosphate isomerase, EC 5.3.1.-
   D Galactosamine 6 phosphate + H2O → Ammonium + D-Tagatose 6-phosphate  (cytosol)
   Genes: agaI
   Rhea 47683, 47681; KEGG R08365; MetaNetX MNXR99931

3. D Galactosamine 6 phosphate isomerase
   N Acetyl D galactosamine 6 phosphate + H2O → D Galactosamine 6 phosphate + Ammonium  (cytosol)
   Genes: agaI
   MetaNetX MNXR95236

Genes: agaI, agaF, agaB, agaC, agaD

Subsystem: Alternate Carbon source